KHDRBS2 (KH RNA binding domain containing, signal transduction associated 2)
Homo sapiens, CollecTRI2

Regulator class: candidate transcription cofactor
Content: signed links from curated resources and from text mining of abstracts (ExTRI2); counts in brackets are statements of an increase or a decrease

Repressed targets (1):
- SMPD2 (sphingomyelin phosphodiesterase 2): ExTRI2; PMID 16847337
